N(7)-methylguanine-tRNA biosynthesis in Streptococcus pneumoniae (strain 70585)

Class: tRNA modification

Member: tRNA (guanine-N(7)-)-methyltransferase, gene trmB (SP70585_0611), UniProt C1C5S3, EC 2.1.1.33
  guanosine(46) in tRNA + S-adenosyl-L-methionine = N(7)-methylguanosine(46) in tRNA + S-adenosyl-L-homocysteine [RHEA:42708]
  Function: Catalyzes the formation of N(7)-methylguanine at position 46 (m7G46) in tRNA.
  Evidence for the pathway: by sequence model
